Interferon alpha/beta receptor 1 (gene IFNAR1, UniProt P33896, HMDBP13843); also called IFN-R-1, IFN-alpha/beta receptor 1, Type I interferon receptor 1

Organism: Mus musculus
Specific function: Component of the receptor for type I interferons, including interferons alpha, IFNB1 and IFNW1 (PubMed:1533935, PubMed:14532120, PubMed:23872679). Functions in general as heterodimer with IFNAR2 (By similarity). Type I interferon binding activates the JAK-STAT signaling cascade, and triggers tyrosine phosphorylation of a number of proteins including JAKs, TYK2, STAT proteins and the IFNR alpha- and beta-subunits themselves (PubMed:14532120). Can form an active IFNB1 receptor by itself and activate a signaling cascade that does not involve activation of the JAK-STAT pathway (PubMed:23872679). Contributes to modulate the innate immune response to bacterial lipopolysaccharide (PubMed:23872679).
Domains: Interfer-bind (PF09294), Tissue_fac (PF01108)

Associated metabolites:
Lipopolysaccharide

Pathways:
Coronavirus disease - COVID-19 (map05171); Cytokine-cytokine receptor interaction (map04060); Epstein-Barr virus infection (map05169); Hepatitis B (map05161); Hepatitis C (map05160); Herpes simplex virus 1 infection (map05168); Human papillomavirus infection (map05165); Influenza A (map05164); JAK-STAT signaling pathway (map04630); Kaposi sarcoma-associated herpesvirus infection (map05167); Measles (map05162); Natural killer cell mediated cytotoxicity (map04650); Necroptosis (map04217); NOD-like receptor signaling pathway (map04621); Osteoclast differentiation (map04380); PI3K-Akt signaling pathway (map04151); Toll-like receptor signaling pathway (map04620)

Gene Ontology:
Biological process: positive regulation of interleukin-1 beta production; positive regulation of interferon-gamma production; regulation of peptidyl-tyrosine phosphorylation; type I interferon-mediated signaling pathway; cellular response to interferon-alpha; T cell activation; response to lipopolysaccharide; defense response to virus; positive regulation of transcription, DNA-dependent; positive regulation of interferon-beta production; cytokine-mediated signaling pathway
Cellular component: integral to plasma membrane; plasma membrane; lysosome; late endosome; integral to membrane
Molecular function: cytokine receptor activity; interferon receptor activity; type I interferon binding; type I interferon receptor activity

References:
PMID 15489334, PMID 16141072, PMID 24075985, PMID 1533935, PMID 7958966, PMID 14532120, PMID 18724932, PMID 23872679